GDP-L-fucose + IV2Fuc-nLc4Cer <=> GDP + III3,IV2Fuc-nLc4Cer
KEGG reaction R06095

Equation
GDP-L-fucose + IV2Fuc-nLc4Cer <=> GDP + III3,IV2Fuc-nLc4Cer

Pathways
Glycosphingolipid biosynthesis - lacto and neolacto series (map00601)
Metabolic pathways (map01100)

Enzymes
4-galactosyl-N-acetylglucosaminide 3-alpha-L-fucosyltransferase (EC 2.4.1.152)
3-galactosyl-N-acetylglucosaminide 4-alpha-L-fucosyltransferase (EC 2.4.1.65)
(EC 2.4.1.-)

Orthologs
galactoside 3(4)-fucosyltransferase 3 (FUT3, K00716): human FUT3
4-galactosyl-N-acetylglucosaminide 3-alpha-L-fucosyltransferase (FUT9, K03663): human FUT9
galactoside alpha-1,3-fucosyltransferase 4 (FUT4, K07632): human FUT4
galactoside alpha-1,3-fucosyltransferase 5 (FUT5, K07633): human FUT5
galactoside alpha-1,3-fucosyltransferase 6 (FUT6, K07634): human FUT6
